# Sulisobenzone (USP/INN)
KEGG drug D05964
Also called: Sungard (TN)

[Properties]
Formula: C14H12O6S
Exact mass: 308.0355
Mol weight: 308.31

[Efficacy]
Ultraviolet screen

[Cross-references]
CAS: 4065-45-6
PubChem: 47207622
PDB-CCD: I4Y[PDBj]
LigandBox: D05964
NIKKAJI: J8.677K
